Pathway: L-phenylalanine degradation
Organism: Burkholderia orbicola (strain AU 1054)

Class: Amino-acid degradation

Sub-pathway: acetoacetate and fumarate from L-phenylalanine
Step 4 of 6: Homogentisate 1,2-dioxygenase, gene hmgA (Bcen_0337), UniProt Q1BYQ6, EC 1.13.11.5
  homogentisate + O2 = 4-maleylacetoacetate + H(+) [RHEA:15449]
  Cofactors: Fe cation
  Function: Involved in the catabolism of homogentisate (2,5-dihydroxyphenylacetate or 2,5-OH-PhAc), a central intermediate in the degradation of phenylalanine and tyrosine. Catalyzes the oxidative ring cleavage of the aromatic ring of homogentisate to yield maleylacetoacetate.
  Evidence for the pathway: by sequence model
